Organism: Clostridium novyi (strain NT)

Sub-pathway: O-acetyl-L-homoserine from L-homoserine
Step 1 of 1: Homoserine O-acetyltransferase, gene metAA (NT01CX_1211), UniProt A0PY42, EC 2.3.1.31
  L-homoserine + acetyl-CoA = O-acetyl-L-homoserine + CoA [RHEA:13701]
  Location: Cytoplasm
  Function: Transfers an acetyl group from acetyl-CoA to L-homoserine, forming acetyl-L-homoserine.
  Evidence for the pathway: by sequence model

Pathway: L-methionine biosynthesis via de novo pathway (amino-acid biosynthesis) in Clostridium novyi (strain NT).
